Protein lipoylation via endogenous pathway in Synechococcus sp. (strain WH7803)

Class: Protein modification

Sub-pathway: protein N(6)-(lipoyl)lysine from octanoyl-[acyl-carrier-protein]
Step 1 of 2: Octanoyltransferase, gene lipB (SynWH7803_0579), UniProt A5GJ90, EC 2.3.1.181
  octanoyl-[ACP] + L-lysyl-[protein] = N(6)-octanoyl-L-lysyl-[protein] + holo-[ACP] + H(+) [RHEA:17665]
  Location: Cytoplasm
  Function: Catalyzes the transfer of endogenously produced octanoic acid from octanoyl-acyl-carrier-protein onto the lipoyl domains of lipoate-dependent enzymes. Lipoyl-ACP can also act as a substrate although octanoyl-ACP is likely to be the physiological substrate.
  Evidence for the pathway: by sequence model
